A lipid-related gene of Arabidopsis thaliana (LIPID MAPS Proteome Database).

EC Number: 3.1.1.4
Catalytic Activity: Phosphatidylcholine + H(2)O = 1- acylglycerophosphocholine + a carboxylate. {ECO:0000255 PROSITE- ProRule:PRU10035, ECO:0000269 PubMed:14550557}.
Cofactor: Name=Ca(2+); Xref=ChEBI:CHEBI:29108; Note=Binds 1 Ca(2+) ion per subunit.;
Function: PA2 catalyzes the calcium-dependent hydrolysis of the 2- acyl groups in 3-sn-phosphoglycerides. Releases lysophospholipids (LPLs) and free fatty acids (FFAs) from membrane phospholipids in response to hormones and other external stimuli. Plays a role in pollen development and germination and tube growth. {ECO:0000269 PubMed:14550557, ECO:0000269 PubMed:21278126}.
Similarity: Belongs to the phospholipase A2 family. {ECO:0000305}.
Subcellular Location: Secreted. Golgi apparatus, trans-Golgi network. Endoplasmic reticulum.
Tissue Specificity: Strongly expressed in mature flowers but weakly expressed in other tissues. Detected in buds, open flowers and in pollen. {ECO:0000269 PubMed:14550557, ECO:0000269 PubMed:15748654, ECO:0000269 PubMed:21278126}.
BioCyc pathways: phosphatidylcholine acyl editing; phospholipases
GO function: calcium ion binding (IEA); phospholipase A2 activity (IDA)
GO process: lipid catabolic process (IEA); phospholipid metabolic process (IEA); pollen development (IMP); pollen germination (IDA); pollen tube growth (IDA)
GO component: endoplasmic reticulum (IDA); extracellular region (IEA); Golgi apparatus (IDA)
Domains: Phospholipase A2; Phospholipase A2 domain; Phospholipase A2, active site

Together, these records describe AT4G29460, phospholipase A2-gamma (Arabidopsis thaliana).